Glutamine
Pimephales promelas, Comparative Toxicogenomics Database, MeSH D005973

Effects on cell and tissue processes:
- [N-(1,3-dimethylbutyl)-N'-phenyl-p-phenylenediamine quinone affects amino acid metabolic process] which results in increased abundance of Glutamine, in Liver (PMID 37451416)
